Subunit: MCTS1
Organism: Homo sapiens

Complexes listed under this subunit:
MCTS1 x12 [PDB; PDB:3r90]
HT_SC_Cluster224: DENR, MCTS1 [Compleat, PDB, hu.MAP2, hu.MAP3; PDB:6ms4, PDB:5ons]